Phosphorylation regulates EMT and other functions of CRC cells
Role of Post-Translational Modifications in Colorectal Cancer Metastasis. Na Peng, et al. Cancers (Basel). 2024 Feb;16(3). PMC10854713, F3

Phosphorylation regulates EMT and other functions of CRC cells. The phosphorylation signaling pathway is associated with EMT and other cellular functions, including autophagy, stemness, and glucose metabolism of CRC cells. The red arrow promotes metastasis, and the red vertical T font inhibits metastasis

Text mining of the figure suggests these Homo sapiens genes: PPDPF, PTEN, SPHK1, JAK2, SMAD3, APC, BCKDK, SRC, LHPP, CTNNB1, UBXN2A, STAT3, FGFR4, ITGA7, STAT2, GOLPH3, E2F1, NR3C2, TNIK
